GLIS1
Organism: Homo sapiens
Identifier: Q8NBF1
Protein name: Zinc finger protein GLIS1

Regulation collected from pathway and interaction resources:
AR (Androgen receptor) regulates transcription of GLIS1 [HTRIdb; PMID 20610535]
FOS+JUN complex induces transcription of GLIS1 [SIGNOR; PMID 24383088]

Intercellular roles and location: intracellular